Role and mechanism of the EGFR/MET-mediated signaling pathway in cancer cells
The role and mechanism of “eight famous herbals in Zhejiang” in cancer via network pharmacology and experimental validation. Ziheng Ni, et al. Front Oncol. 2024;14(NA). PMC11612504, F2

The role and mechanism of the EGFR/MET-mediated signaling pathway in cancer cells. This figure shows the important cascades associated with the EGFR/MET-mediated signaling pathway involved in cell angiogenesis, proliferation, and apoptosis

Automatic matches of the figure's words to Homo sapiens gene names (unchecked): HGF, EGF, EGFR, PTEN, MTOR, GSK3B, BAD
